pre-sodorifen diphosphate (cpd38443) in ModelSEED biochemistry

formula C16H27O7P2, charge -3; SMILES CC1=C(C)[C@@](C)(CC/C(C)=C/COP(=O)([O-])OP(=O)([O-])[O-])[C@H](C)[C@H]1C; InChIKey ZODJECNQEXUGEC-WBUYXRLSSA-K

Synonyms: [(2E)-3-methyl-5-[(1S,4R,5R)-1,2,3,4,5-pentamethylcyclopent-2-en-1-yl]pent-2-en-1-yl phosphonato]oxyphosphonate

MetaCyc CPD-22335; ChEBI 143612

Formed in:
- S-Adenosyl-L-methionine + Farnesyldiphosphate => S-Adenosyl-homocysteine + H+ + pre-sodorifen diphosphate (rxn54802)
Consumed in:
- pre-sodorifen diphosphate <=> PPi + sodorifen (rxn54803)